Pathway figure: Responsible Genes for Neuronal Migration in the Chromosome 17p13.3: Beyond Pafah1b1(Lis1), Crk and Ywhae(14-3-3E)
Paper: Responsible Genes for Neuronal Migration in the Chromosome 17p13.3: Beyond Pafah1b1(Lis1), Crk and Ywhae(14-3-3ε). Xiaonan Liu, et al. Brain Sci. 2022 Jan;12(1):56. PMC8774252, F2
Possible Homo sapiens genes, matched automatically to the figure's text: NDEL1, CDK5, DAB1, CRK, VLDLR

Caption: Schematic diagrams illustrating the molecular mechanisms of PAFAH1B1 (LIS1), CRK, and 14-3-3ε in regulating neuronal migration. (A) Phosphorylated NDEL1 (NUDEL) protected by 14-3-3ε from dephosphorylation. NDEL1 is phosphorylated by CDK5. Once phosphorylated, 14-3-3ε interacts with NDEL1 and protects it from the protein phosphatase 2 (PP2A)-mediated dephosphorylation. Therefore, NDEL1 could stay activated. Active NDEL1 transiently interacts with PAFAH1B1 (LIS1) and helps PAFAH1B1 (LIS1) bind to dynein, therefore promoting the movement of dynein along microtubules (MTs). However, it is unclear whether 14-3-3ε stays with dynein in the MTs. (B). PAFAH1B1 (LIS1) promotes dynein “open” conformation. When dynein is in an autoinhibited state, it has a low microtubule on rate and a reduced ability to bind to dynactin. PAFAH1B1 (LIS1) binds to “open” state dynein and stabilizes dynein at the “open” state. This allows dynein to stay at a high microtubule-binding status. Afterward, PAFAH1B1 (LIS1) dissociates from the dynein–dynactin complex. In this way, PAFAH1B1 (LIS1) promotes microtubule mediate migration by regulating dynein function. (C) CRK plays an essential role in the Reelin signaling cascade. Reelin pathways are activated by Reelin interacting with the transmembrane Reelin receptors, ApoRE2, and VLDLR. This triggers the phosphorylation of Dab1 by SFK at the inner leaflet of the plasma membrane. DAB1 then recruits CRK and activates CRK by phosphorylation. Activated CRK promotes the activation of the Crk SH3-binding guanine nucleotide-releasing/exchange factor (C3G)/Ras-proximate-1 (RAP1) pathway, which activates the cell matrix adhesion molecule α5β1 integrin, thus promoting cell migration. The illustrations were created with BioRenders.com (7 December 2021).
